indole-5-carboxamide
Homo sapiens, Comparative Toxicogenomics Database, MeSH C514526

Indole-5-carboxamide results in decreased activity of protein:
- MAPK14 (PMID 15363871)

Interactions in context:
- indole-5-carboxamide promotes the reaction [Arsenic Trioxide results in increased phosphorylation of and results in increased activity of MAPK8 protein] (PMID 16818652)
- indole-5-carboxamide promotes the reaction [Arsenic Trioxide results in increased phosphorylation of and results in increased activity of MAPK9 protein] (PMID 16818652)

Effects on cell and tissue processes:
- indole-5-carboxamide promotes the reaction [Arsenic Trioxide results in increased apoptotic process], in Bone Marrow, Cell Line, Tumor (PMID 16818652)
- indole-5-carboxamide promotes the reaction [Arsenic Trioxide results in increased cell differentiation], in Bone Marrow, Myeloid Cells, Cell Line, Tumor (PMID 16818652)
